chlorohydroquinone + 2 glutathione = hydroquinone + glutathione disulfide + chloride + H(+)
Rhea reaction RHEA:53016

Left side:
- chlorohydroquinone: CHEBI:27675; formula C6H5ClO2, charge 0; SMILES Oc1ccc(O)c(Cl)c1
- 2 x glutathione [glutathionate(1−)]: CHEBI:57925; formula C10H16N3O6S, charge -1; SMILES [NH3+][C@@H](CCC(=O)N[C@@H](CS)C(=O)NCC(=O)[O-])C(=O)[O-]
Right side:
- hydroquinone: CHEBI:17594; formula C6H6O2, charge 0; SMILES Oc1ccc(O)cc1
- glutathione disulfide [glutathione disulfide(2−)]: CHEBI:58297; formula C20H30N6O12S2, charge -2; SMILES [NH3+][C@@H](CCC(=O)N[C@@H](CSSC[C@H](NC(=O)CC[C@H]([NH3+])C(=O)[O-])C(=O)NCC(=O)[O-])C(=O)NCC(=O)[O-])C(=O)[O-]
- chloride: CHEBI:17996; formula Cl, charge -1; SMILES [Cl-]
- H(+) [hydron]: CHEBI:15378; formula H, charge 1; SMILES [H+]
Reaction SMILES (left to right): OC1=CC(Cl)=C(O)C=C1.[NH3+][C@@H](CCC(=O)N[C@@H](CS)C(=O)NCC(=O)[O-])C(=O)[O-].[NH3+][C@@H](CCC(=O)N[C@@H](CS)C(=O)NCC(=O)[O-])C(=O)[O-]>>OC1=CC=C(O)C=C1.[NH3+][C@@H](CCC(=O)N[C@@H](CSSC[C@H](NC(=O)CC[C@H]([NH3+])C(=O)[O-])C(=O)NCC(=O)[O-])C(=O)NCC(=O)[O-])C(=O)[O-].[Cl-].[H+]
Status: approved, chemically balanced.
Cross-references: KEGG R05267; MetaCyc RXN-12506

Enzymes curated in Swiss-Prot (2 proteins, 2 organisms):
- Sphingobium indicum (strain DSM 16413 / CCM 7287 / MTCC 6362 / UT26 / NBRC 101211 / UT26S) (Sphingobium japonicum): linD, 2,5-dichlorohydroquinone reductive dechlorinase (D4Z909; experimental; PMID:9515900)
- Sphingobium indicum (strain DSM 16412 / CCM 7286 / MTCC 6364 / B90A): linD, 2,5-dichlorohydroquinone reductive dechlorinase (A0A1L5BUX8; by similarity)

Literature: PMID:9515900
